Capillin
KEGG compound C08398

[Properties]
Formula: C12H8O
Exact mass: 168.0575
Mol weight: 168.19

[Cross-references]
CAS: 495-74-9
PubChem: 10594
KNApSAcK: C00000328
NIKKAJI: J59.802J
